# replication factor A1
KEGG ortholog K07466
Symbol: RFA1, RPA1, rpa

Pathways
* DNA replication (map03030)
* Nucleotide excision repair (map03420)
* Mismatch repair (map03430)
* Homologous recombination (map03440)
* Fanconi anemia pathway (map03460)

Diseases
* Pulmonary fibrosis and/or bone marrow failure, telomere-related (H02569)

Functional classification
* KEGG Orthology (KO) > Brite Hierarchies > Protein families: genetic information processing > Transcription factors
* KEGG Orthology (KO) > Brite Hierarchies > Protein families: genetic information processing > DNA replication proteins
* KEGG Orthology (KO) > Brite Hierarchies > Protein families: genetic information processing > DNA repair and recombination proteins
* Transcription factors > Eukaryotic type > Zinc finger > Cys2His2 others
* DNA replication proteins > Eukaryotic type > DNA Replication Elongation Factors > RPA (replication protein A)
* DNA repair and recombination proteins > Eukaryotic type > SSBR (single strand breaks repair) > NER (nucleotide excision repair) > RPA (replication factor A)
* DNA repair and recombination proteins > Eukaryotic type > SSBR (single strand breaks repair) > MMR (mismatch excision repair) > RPA (replication factor A)
* DNA repair and recombination proteins > Eukaryotic type > DSBR (double strand breaks repair) > HR (homologous recombination) > RPA (replication factor A)

Genes in model organisms
* Homo sapiens (human): RPA1
* Mus musculus (house mouse): Rpa1
* Drosophila melanogaster (fruit fly): RPA1
* Caenorhabditis elegans (nematode): rpa-1
* Saccharomyces cerevisiae (budding yeast): RFA1
* Arabidopsis thaliana (thale cress): AT1G03810, AT1G10590, AT1G23750, AT1G52950, RPA1A, AT2G33845, AT4G19130, AT4G28440, RPA70B, RPA70C, RPA70D
* Rattus norvegicus (rat): Rpa1
* Danio rerio (zebrafish): rpa1
* Schizosaccharomyces pombe (fission yeast): ssb1
* Oryza sativa japonica (Japanese rice): OsJ_08582, OsJ_09906, OsJ_16860

Cross-references
* COG: COG1599

References
* Mason AC et al. An alternative form of replication protein a prevents viral replication in vitro. J Biol Chem 284:5324-31 (2009) doi:10.1074/jbc.M808963200
